# TUBB mutation
KEGG variant 203068v1, Homo sapiens
Type: Loss of function
Gene: TUBB  tubulin beta chain isoform b

## Variations
  mutations; OmimVar: 191130

## Networks
  Regulation of kinetochore-microtubule interactions (nt06515)
  Cytoskeleton in neurons (nt06541)

## Diseases
  Congenital symmetric circumferential skin creases (H01579)
  Complex cortical dysplasia with other brain malformations (H01881)

## References
  Breuss M et al. Mutations in the beta-tubulin gene TUBB5 cause microcephaly with structural brain abnormalities. Cell Rep 2:1554-62 (2012) doi:10.1016/j.celrep.2012.11.017
  Isrie M et al. Mutations in Either TUBB or MAPRE2 Cause Circumferential Skin Creases Kunze Type. Am J Hum Genet 97:790-800 (2015) doi:10.1016/j.ajhg.2015.10.014
